Possible Homo sapiens genes, matched automatically to the figure's text: PDGFRB, EGR1, ARC

Caption: Schematic illustration of signaling pathways involved in PDGF-mediated induction of Arc expression. After binding of PDGF to its cognate receptor-tyrosine kinase, there was an increase in intracellular calcium via either the influx of extracellular calcium or through the release of intracellular sources from the ER. Arc induction, however, is dependent only on the calcium released from the ER and not through the influx of extracellular calcium. PDGF can also result in activation of the MAPK/ERK pathway leading to downstream Arc expression. Both the pathways increased intracellular calcium, and the MAPK/ERK pathways converge downstream at the Egr-1 activation step, resulting in its nuclear translocation and subsequent binding to the Arc/Arg3.1 promoter, resulting in gene transcription. THA, thapsigargin.
Paper: Platelet-derived Growth Factor-mediated Induction of the Synaptic Plasticity Gene Arc/Arg3.1. Fuwang Peng, et al. J Biol Chem. 2010 Jul 9;285(28):21615-21624. PMC2898451, F8
Pathway figure: Schematic illustration of signaling pathways involved in PDGF-mediated induction of Arc expression
